PRR1 (SGD:S000001599)
GO-CAM causal activity model. Organism: Saccharomyces cerevisiae S288C.

Annotated activities:
- PRR1 acts in negative regulation of conjugation with cellular fusion [genetic interaction: PMID 11337509]
- PRR1 acts in negative regulation of transcription by RNA polymerase II [genetic interaction: PMID 11337509]
- PRR1 has protein kinase activity [high throughput direct assay: PMID 16319894]
Other statements:
- PRR1 (located in cytoplasm) [high throughput direct assay: PMID 14562095]